DIS3L: innate immunity interactions
Curated in InnateDB. Organism: Homo sapiens.

- DIS3L interacts with Stat3 (physical association). pull down, epithelial cell, embryonic kidney cell line, PMID 24013128